MNXR182945: ATP:acylglycerol 3-phosphotransferase

Reaction: glyceride + ATP = ADP + Acyl-sn-glycerol 3-phosphate
Not balanced or not checked.

The same reaction in each source database:
- ModelSEED rxn39417 (ATP:acylglycerol 3-phosphotransferase): ATP + Acylglycerol = ADP + Acyl-sn-glycerol 3-phosphate
